Pathway figure: Schematic representation correlating various factors such as light, eye, melanopsin, pineal gland, vitamin D, intestinal calcium, and gut microbiota to neuroinflammation and MS
Paper: Latitude, Vitamin D, Melatonin, and Gut Microbiota Act in Concert to Initiate Multiple Sclerosis: A New Mechanistic Pathway. Majid Ghareghani, et al. Front Immunol. 2018;9:2484. PMC6232868, F1
Candidate Homo sapiens genes, from OCR of the figure and alias matching: CD14, TLR4, TNF

Caption: Schematic representation correlating various factors such as light, eye, melanopsin, pineal gland, vitamin D, intestinal calcium, and gut microbiota to neuroinflammation and MS. (A) Adequate exposure to sunlight; (1) Long days and adequate exposure to sunlight suppresses the melatonin secretion and (2) leads to activation of melanopsin, generated by RGCs. (3) Activated melanopsin by sunlight sends an inhibitory signal to pineal gland to decreases the melatonin secretion. (Red numbered rectangle). (B) Inadequate exposure to sunlight; (1) Long nights and/or inadequate exposure to sunlight increase the level of melatonin (black arrow), (2) causes melanopsin inactivation and. (3) Promotion in level of inactivated melanopsin by darkness leads to sending a stimulatory signal to pineal gland to cause a further increase in melatonin levels. (4) On the other hand, darkness leads to Vitamin D deficiency. (5) Vitamin D deficiency causes injury to RGCs, (6) reducing melanopsin secretion (dashed black arrow). (7) Vitamin D deficiency also causes disruption in intestinal calcium absorption, which (8) leads to a reduction in smooth muscles of the intestine and subsequently gut stasis. (9) The latter increases gut permeability and LPS translocation toward the CNS. (10) LPS activates CD14/TLR4/MD2 complex which (11) increases the proinflammatory mediators in the brain such as TNF-α. (12) CD14 and TLR4 receptors in the pineal gland respond to LPS by (13) TNF secretion and (14) suppression of melatonin synthesis. (15) Eventually, secreted proinflammatory mediators and activated NF-kB pathway leads to neuroinflammation and possible demyelination at the long term. (Green numbered rectangle).
